EEF2K
Mus musculus, iPTMnet

Note: the organism is that of the substrates

Substrates (phosphorylation sites) (1):
- Eef2 (eukaryotic translation elongation factor 2): T57 (UniProt); PMID 34815424
